# MDM4 (MDM4 regulator of p53)

Organism: Homo sapiens
Source: OmniPath curated transcription factor targets

Targets, with the resources that list them (1):
- TP53 (tumor protein p53): TRRUST; PMID 11528400, 17499002, 17875722, 19910468
